Reaction: 2-Oxoglutarate + L-threo-3-Methylaspartate <-> L-Glutamate + Methyloxaloacetate (SABIO-RK)